TGFB signaling in fibroblasts
Transforming Growth Factor-β Signaling in Fibrotic Diseases and Cancer-Associated Fibroblasts. Xueke Shi, et al. Biomolecules. 2020 Dec;10(12):1666. PMC7763058, F1

TGF-β signaling in fibroblasts. TGF-β signals start when the TGF-β ligand binds to TGF-β type II receptors (TGF-βRII), and phosphorylates TGF-β type I (TGF-βRI), activating various intracellular signaling cascades. Intracellular pathways activated by TGF-β include the canonical SMAD2/3 pathway and non-canonical TGF-β pathways, such as Rho-associated coiled-coil containing protein kinases (ROCKs), MAP kinases (ERK), and PI3K/AKT, which can regulate myofibroblast generation, fibroblast proliferation/apoptosis, and extracellular matrix (ECM) protein production. Activated small mothers against decapentaplegic homolog (SMAD) proteins or phosphorylated mediators of non-canonical signaling translocate into the nucleus and interact with DNA by transcription factors (TF), co-activators (CA, such as p53), and co-repressors (CR) to regulate gene expression, resulting in increased myofibroblast generation, elevated ECM protein production and increased pro-fibrotic factor connective tissue growth factor (CTGF) to promote fibrosis. The black characters/arrows indicate mediators/processes that promote fibrosis, and red characters indicate inhibitors of TGF-β signaling-mediated fibrosis in fibroblasts.

Candidate Homo sapiens genes, from OCR of the figure and alias matching: SMAD2, SMAD3, SMAD7, RHO, LIMK2, SMAD4
